# KCNMA1
Organism: Homo sapiens
Identifier: Q12791
Protein name: Calcium-activated potassium channel subunit alpha-1

Regulation collected from pathway and interaction resources:
- PRKACA (cAMP-dependent protein kinase catalytic subunit alpha) activates KCNMA1 [KEGG, PhosphoSite; PMID 11749379]
- PRKCA (Protein kinase C alpha type) activates KCNMA1 [PhosphoSite, SIGNOR, iPTMnet; PMID 19592459]
- PTK2 (Focal adhesion kinase 1) acts on KCNMA1 [HPRD, PhosphoPoint; PMID 14584897]
- Signalling regulators without a cited paper, each acts on KCNMA1: PRKG1 [Reactome, iPTMnet]
- CREB1 (Cyclic AMP-responsive element-binding protein 1) induces transcription of KCNMA1 [ExTRI, NTNU.Curated, ReMap, DoRothEA confidence D; PMID 19243452]
- FOXP3 (Forkhead box protein P3) regulates transcription of KCNMA1 [HTRIdb; PMID 20554955]
- MITF (Microphthalmia-associated transcription factor) induces transcription of KCNMA1 [ARACNe-GTEx, ExTRI, ReMap, TRRUST, DoRothEA confidence B; PMID 21072171]
- Transcription factors without a cited paper, each regulates transcription of KCNMA1: CEBPA, SPI1 [PAZAR, ReMap, RegNetwork, TRED, DoRothEA confidence A]; MYB, NFKB1, SP1 [ReMap, RegNetwork, TRED, DoRothEA confidence B]
- Phosphorylation at Ser934 by PRKACA [KEA; PMID 11749379]
- Phosphorylation at Ser1200 by PRKCA [PhosphoSite, SIGNOR; PMID 19592459]
- Binding partners, no direction known: KCNMA1 [DIP, HINT, HPRD; PMID 20574420, 16081418, 31815672, 37098056]; TBXA2R [BioGRID, IntAct, Lit-BM-17; PMID 23255603, 20959415]

Intercellular roles and location: ion channel, peripheral, plasma membrane, receptor, transmembrane, transporter